NPAS2: innate immunity interactions
Curated in InnateDB. Organism: Homo sapiens.

- NPAS2 physically interacts with AR (physical interaction; NPAS2 as Transcription factor). coimmunoprecipitation, epithelial cell, prostate cancer cell line, PMID 17011549
- TRAF4 physically interacts with NPAS2 (physical interaction). two hybrid, PMID 16969126